Organism: Homo sapiens

Subunits:
Neutral amino acid transporter A (SLC1A4, UniProt P43007). Transporter for alanine, serine, cysteine, and threonine. Exhibits sodium dependence
Sodium-coupled neutral amino acid transporter 5 (SLC38A5, SN2, UniProt Q8WUX1). Functions as a sodium-dependent amino acid transporter which countertransport protons. Mediates the saturable, pH-sensitive, and electrogenic cotransport of several neutral amino acids including glycine, asparagine, alanine, serine, glutamine and histidine with sodium.
C-Myc-binding protein (MYCBP, UniProt Q99417). May control the transcriptional activity of MYC. Stimulates the activation of E box-dependent transcription by MYC.

Transport:
L-Glutamine: Cytosol => Mitochondrion; transporter in Mitochondrial Inner Membrane

Enzyme or complex: Glutamine transporter, mitochondrial